Text mining of the figure suggests these Homo sapiens genes: STEAP3, ATG5, ATG7, NCOA4, SLC7A11, SLC3A2, FTL, GSS, HMOX1, ADA, ACSL4, LOX, GPX4, LPCAT3

Caption: The core molecular mechanisms and signal regulation of ferroptosis. The core metabolic processes of ferroptosis can be roughly summarized into the following three aspects: iron metabolism, GSH/GPX4 signaling pathway and lipid peroxidation. In addition, mitochondria play an important role in ferroptosis induced by cystine deficiency. NRF2 can promote the expression of factors involved in iron metabolism (such as FTL/FTH1) and iron transporter (FPN) and regulate the synthesis of glutathione by up-regulating the expression of glutathione synthetase (GSS) and other genes. Meanwhile, NRF2 also promoted the expression of SLC7A11. In addition, recent studies have shown that FSP1-CoQ10-NAD(P)H pathway acts as an independent parallel system, synergistically with GPX4 and glutathione to inhibit the occurrence of phospholipid peroxidation and ferroptosis
Paper: The critical role of ferroptosis in thyroid cancer development and potential therapeutic implications. Yinghao Li, et al. Front Oncol. 2026 Feb 25;16(NA). PMC12975480, F2
Pathway figure: Core molecular mechanisms and signal regulation of ferroptosis
